beta-D-Fructose 2-phosphate (cpd02085) in ModelSEED biochemistry

formula C6H11O9P, charge -2, mass 259.0; SMILES O=P([O-])([O-])O[C@]1(CO)O[C@H](CO)[C@@H](O)[C@@H]1O; InChIKey PMTUDJVZIGZBIX-ZXXMMSQZSA-L

Synonyms: 2-O-phosphonato-beta-D-fructofuranose; beta-D-Fructofuranose 2-phosphate; beta-D-fructofuranose 2-phosphate; beta-D-fructose-2-phosphate

KEGG C03267; MetaCyc FRUCTOSE-2-PHOSPHATE; ChEBI 57267; BiGG f2p

Formed in:
- H2O + D-Fructose 2,6-bisphosphate <=> Phosphate + beta-D-Fructose 2-phosphate (rxn01969, EC 3.1.3.54)
Consumed in:
- H2O + beta-D-Fructose 2-phosphate => Phosphate + D-Fructose (rxn00632, EC 3.1.3.-)
- H2O + beta-D-Fructose 2-phosphate => Phosphate + beta-D-Fructose (rxn34763)